Myofibrillar myopathies
KEGG disease H00595
Category: Nervous system disease; Musculoskeletal disease

Myofibrillar myopathy (MFM) is a group of genetically distinct disorders linked by common morphologic features observed on muscle histology. MFM is characterized by slowly progressive weakness that can involve both proximal and distal muscles. Distal muscle weakness is more pronounced than proximal weakness. All disease proteins identified to date are involved in maintaining the structural integrity of the Z-disk. The pathology includes accumulations of these proteins irrespective of primary gene defect, suggesting that these share molecular pathways involved in actin dynamics organized by the Z-disk. Besides accumulations of these proteins, congophilic amyloid products of myofibrillar degradation and ectopic aggregation of dystrophin and gelsolin appear in abnormal myofibers.

## Genes
(MFM1) DES (desmin)
(MFM2A/2B) CRYAB (crystallin alpha B)
(MFM3) MYOT (myotilin)
(MFM4) LDB3 (LIM domain binding 3)
(MFM5) FLNC (filamin C)
(MFM6) BAG3 (BAG cochaperone 3)
(MFM7) KY (kyphoscoliosis peptidase)
(MFM8) PYROXD1 (pyridine nucleotide-disulphide oxidoreductase domain 1)
(MFM9) TTN (titin)
(MFM10) SVIL (supervillin)
(MFM11) UNC45B (unc-45 myosin chaperone B)
(MFM12) MYL2 (myosin light chain 2)
(MFM13) HSPB8 (heat shock protein family B (small) member 8)

## Pathways
Cytoskeleton in muscle cells (hsa04820)
Focal adhesion (hsa04510)
MAPK signaling pathway (hsa04010)
Protein processing in endoplasmic reticulum (hsa04141)

## Networks
Cytoskeleton in muscle cells (nt06539)

## Subgroups
Desminopathy (MFM1)
alpha-B Crystallinopathy (MFM2)
Myotilinopathy (MFM3)
Zaspopathy (MFM4)
Filaminopathy (MFM5)
BAG3-related myofibrillar myopathy

## Classification
Human diseases in ICD-11 classification > 08 Diseases of the nervous system > Diseases of neuromuscular junction or muscle > Primary disorders of muscles > 8C76  Myofibrillar myopathy
Pathway-based classification of diseases > Cellular processes > nt06539  Cytoskeleton in muscle cells

## Cross-references
ICD-11: 8C76
MeSH: C580316 C563319 C563848 C563775 C563718 C537932 C567843
OMIM: 601419 608810 613869 609200 609452 609524 612954 617114 617258 619040 619178 603689 619424 621078

## References
Selcen D and Engel AG. Myofibrillar Myopathy GeneReviews (1993)
Udd B. Molecular biology of distal muscular dystrophies--sarcomeric proteins on top. Biochim Biophys Acta 1772:145-58 (2007) doi:10.1016/j.bbadis.2006.08.005
Goldfarb LG et al. Missense mutations in desmin associated with familial cardiac and skeletal myopathy. Nat Genet 19:402-3 (1998) PMID:9697706 [MFM1]
Vicart P et al. A missense mutation in the alphaB-crystallin chaperone gene causes a desmin-related myopathy. Nat Genet 20:92-5 (1998) PMID:9731540 [MFM2A]
Del Bigio MR et al. Infantile muscular dystrophy in Canadian aboriginals is an alphaB-crystallinopathy. Ann Neurol 69:866-71 (2011) PMID:21337604 [MFM2B]
Hauser MA et al. Myotilin is mutated in limb girdle muscular dystrophy 1A. Hum Mol Genet 9:2141-7 (2000) PMID:10958653 [MFM3]
Selcen D and Engel AG. Mutations in ZASP define a novel form of muscular dystrophy in humans. Ann Neurol 57:269-76 (2005) PMID:15668942 [MFM4]
Vorgerd M et al. A mutation in the dimerization domain of filamin c causes a novel type of autosomal dominant myofibrillar myopathy. Am J Hum Genet 77:297-304 (2005) PMID:15929027 [MFM5]
Selcen D et al. Mutation in BAG3 causes severe dominant childhood muscular dystrophy. Ann Neurol 65:83-9 (2009) PMID:19085932 [MFM6]
Straussberg R et al. Kyphoscoliosis peptidase (KY) mutation causes a novel congenital myopathy with core targetoid defects. Acta Neuropathol 132:475-8 (2016) PMID:27484770 [MFM7]
O'Grady GL et al. Variants in the Oxidoreductase PYROXD1 Cause Early-Onset Myopathy with Internalized Nuclei and Myofibrillar Disorganization. Am J Hum Genet 99:1086-1105 (2016) PMID:27745833 [MFM8]
Pfeffer G et al. Titin mutation segregates with hereditary myopathy with early respiratory failure. Brain 135:1695-713 (2012) PMID:22577215 [MFM9]
Hedberg-Oldfors C et al. Loss of supervillin causes myopathy with myofibrillar disorganization and autophagic vacuoles. Brain 143:2406-2420 (2020) PMID:32779703 [MFM10]
Dafsari HS et al. Bi-allelic mutations in uncoordinated mutant number-45 myosin chaperone B are a cause for congenital myopathy. Acta Neuropathol Commun 7:211 (2019) PMID:31852522 [MFM11]
Weterman MA et al. Recessive MYL2 mutations cause infantile type I muscle fibre disease and cardiomyopathy. Brain 136:282-93 (2013) PMID:23365102 [MFM12]
Ghaoui R et al. Mutations in HSPB8 causing a new phenotype of distal myopathy and motor neuropathy. Neurology 86:391-8 (2016) PMID:26718575 [MFM13]
